AFMU (cpd15081) in ModelSEED biochemistry

formula C8H10N4O4, charge 0, mass 226.0; SMILES CC(=O)Nc1c(NC=O)[nH]c(=O)n(C)c1=O; InChIKey RDZNZFGKEVDNPK-UHFFFAOYSA-N

Synonyms: 5-Acetylamino-6-formylamino-3-methyluracil

KEGG C16365

Formed in:
- Paraxanthine => AFMU (rxn07730, EC 2.3.1.5)
- AAMU => AFMU (rxn07731)